Decrease, knickkopf gene
Key event 2059, AOP-Wiki

Level of organisation: Cellular
Upstream events: Decrease, 20-hydroxyecdysone
Downstream events: Decrease, Chitin laminar organization; Decrease, Prevent chitin degradation by chitinases

Part of:
- Knickkopf leading to mortality (AOP 467, as key event)